T-box(Tyr) regulon
Staphylococcus carnosus subsp. carnosus TM300, RegPrecise 3

Biological process: Amino acid metabolism
Effector: Tyr-tRNA
Regulator family: RF00230
Regulog: T-box(Tyr) - Staphylococcaceae
Regulator type: RNA regulatory element
Size: 1 genes in 1 operons
Method: comparative genomics reconstruction; positions are relative to the first gene's start codon

Regulated operons:
- tyrS. Element: ATTATATGTTTTGGA... at -290 (score 77.5). Genes: tyrS (Sca_1335): Tyrosyl-tRNA synthetase (EC 6.1.1.1).
